PIK3R3: pathway-derived functional interactions
Reactome functional interaction network. Organism: Homo sapiens.

PIK3R3 is acted on by [catalysis] CD80, PTK2, PTK2B.
PIK3R3 is acted on by [expression control] EP300.
PIK3R3 is functionally linked, without direction, to [same complex] PIK3CA, PIK3CB, PIK3CD.
PIK3R3 is inhibited by (-) [inhibition] PTEN.